DISC1-FEZ1 complex
Homo sapiens, CORUM

Functions: cell morphogenesis; cell growth
Purification: two hybrid
Reference: PMID 12874605

Subunits (2):
- DISC1 (DISC1 scaffold protein): Disrupted in schizophrenia 1 protein
- FEZ1 (fasciculation and elongation protein zeta 1): Fasciculation and elongation protein zeta-1
